One subsystem of iLJ478, a genome-scale metabolic model of Thermotoga maritima MSB8: 2 reactions and 2 genes.

reaction | equation | compartment | EC | gene rule | PMID
Raffinose hydrolyzing enzyme | H2O + Raffinose => D-Fructose + Melibiose | cytosol | 3.2.1.26 | TM1414 | -
A-galactosidase (melibiose) | H2O + Melibiose => D-Galactose + D-Glucose | cytosol | 3.2.1.22 | TM1192 | -

Subsystem: Raffinose Metabolism